Reaction: Pyruvate + 2-Hydroxy-3-oxopropanoate <-> 2-Dehydro-3-deoxy-D-glucarate (SABIO-RK)